A compound

Properties:
Formula: C18H37NO2
Exact mass: 299.2824
Mol weight: 299.49

Reactions:
Palmitoyl-CoA + L-Serine <=> this compound + CoA + CO2 (R01281, EC 2.3.1.50)
Sphinganine + NADP+ <=> this compound + NADPH + H+ (R02978, EC 1.1.1.102)
this compound + FAD <=> 3-Ketosphingosine + FADH2 (R04092)
this compound + Acyl-CoA <=> Oxidized ceramide + CoA (R13552, EC 2.3.1.-)

Pathways:
Sphingolipid metabolism (map00600)
Metabolic pathways (map01100)
Cornified envelope formation (map04382)

Modules:
Ceramide biosynthesis (M00094)
Sphingosine biosynthesis (M00099)

Networks:
Cornified envelope formation (nt06545)

Classification:
Lipids > SP  Sphingolipids > SP01 Sphingoid bases > SP0102 Sphinganines

The compound described above: 3-Dehydrosphinganine
KEGG compound C02934
Also called: 3-Dehydro-D-sphinganine

Cross-references:
PubChem: 5855
ChEBI: 17862
LIPIDMAPS: LMSP01020002
PDB-CCD: VSD[PDBj]
NIKKAJI: J866.542G
